MNXR168111: reaction in the MetaNetX namespace

Reaction: reduced [NADPH--hemoprotein reductase] + all-trans-retinal + O2 = oxidized [NADPH--hemoprotein reductase] + all-trans-retinoate + H2O
Not balanced or not checked.

The same reaction in each source database:
- Rhea 42088: all-trans-retinal + reduced [NADPH--hemoprotein reductase] + O2 = all-trans-retinoate + oxidized [NADPH--hemoprotein reductase] + H2O + 2 H(+)
